Glycolysis / Gluconeogenesis in Chlamydomonas reinhardtii
Subsystem of Chang2011_MetabolicNetworkReconstruction_ChlamydomonasReinhardtii (BioModels MODEL1106200000), a genome-scale metabolic model of Chlamydomonas reinhardtii. It holds 49 reactions and 41 genes.

reaction | equation | compartment | EC | gene rule | PMID
A1E: Aldose 1-epimerase | alpha-D-glucose <=> beta-D-glucose | cytosol | 5.1.3.3 | CRv4_Au5.s6.g12637.t1 | -
GLUKB: Glucokinase/hexokinase (glc-B) | ATP + beta-D-glucose => ADP + beta-D-glucose 6-phosphate + H+ | cytosol | - | CRv4_Au5.s1.g1623.t1 or CRv4_Au5.s2.g9153.t1 | -
G6PI: Glucose-6-phosphate isomerase | alpha-D-glucose 6 phosphate <=> beta-D-glucose 6-phosphate | cytosol | 5.1.3.15, 5.3.1.9 | CRv4_Au5.s3.g10657.t3 | -
PGIB: glucose-6-phosphate isomerase (g6p-B) | beta-D-glucose 6-phosphate <=> beta-D-Fructose 6-phosphate | cytosol | - | CRv4_Au5.s3.g10657.t3 | -
PGIA: glucose-6-phosphate isomerase (g6p-A) | alpha-D-glucose 6 phosphate <=> beta-D-Fructose 6-phosphate | cytosol | 5.3.1.9 | CRv4_Au5.s3.g10657.t3 | -
ALCDH(pqq)x: alcohol dehydrogenase | Ethanol + PQQ (Pyrroloquinoline-quinone) oxidized form => Acetaldehyde + H+ + PQQ (pyrroloquinoline-quinone) reduced form | glyoxysome | - | CRv4_Au5.s27.g10026.t1 | -
PQQm: Pyrroloquinoline-quinone maintenance | H+ + PQQ (Pyrroloquinoline-quinone) oxidized form <=> PQQ (pyrroloquinoline-quinone) reduced form | glyoxysome | - | - | -
FBAf: fructose-bisphosphate aldolase, flagellar | beta-D-Fructose 1,6-bisphosphate <=> Dihydroxyacetone phosphate + D-glyceraldehyde 3-phosphate | flagellum | 4.1.2.13 | CRv4_Au5.s2.g8669.t1 or CRv4_Au5.s2.g9116.t1 | -
GAPDHf: glyceraldehyde-3-phosphate dehydrogenase (NAD). flagellar | D-glyceraldehyde 3-phosphate + Nicotinamide adenine dinucleotide + Phosphate <=> 3-Phospho-D-glyceroyl phosphate + H+ + Nicotinamide adenine dinucleotide - reduced | flagellum | 1.2.1.12, 1.2.1.59 | CRv4_Au5.s7.g14516.t1 | -
PGKf: phosphoglycerate kinase, flagellar | 3-Phospho-D-glyceroyl phosphate + ADP <=> 3-Phospho-D-glycerate + ATP | flagellum | 2.7.2.3 | - | -
PGMf: phosphoglycerate mutase, flagellar | 3-Phospho-D-glycerate <=> D-Glycerate 2-phosphate | flagellum | 5.4.2.1, 5.4.2.11, 5.4.2.12 | CRv4_Au5.s10.g840.t1 or CRv4_Au5.s12.g3446.t1 or CRv4_Au5.s12.g3612.t1 or CRv4_Au5.s3.g10489.t1 or CRv4_Au5.s3.g10792.t1 or CRv4_Au5.s6.g12839.t2 | -
ENOf: enolase, flagellar | D-Glycerate 2-phosphate <=> H2O + Phosphoenolpyruvate | flagellum | 4.2.1.11 | CRv4_Au5.s12.g3334.t1 | -
PYKf: pyruvate kinase, flagellar | ADP + H+ + Phosphoenolpyruvate => ATP + Pyruvate | flagellum | 2.7.1.40 | CRv4_Au5.s12.g3734.t1 or CRv4_Au5.s2.g9759.t1 | -
FBAm: fructose-bisphosphate aldolase, mitochondria | beta-D-Fructose 1,6-bisphosphate <=> Dihydroxyacetone phosphate + D-glyceraldehyde 3-phosphate | mitochondria | 4.1.2.13 | CRv4_Au5.s2.g8669.t1 or CRv4_Au5.s5.g12035.t1 | -
GAPDHm: glyceraldehyde 3-phosphate dehydrogenase (NAD), mitochondria | D-glyceraldehyde 3-phosphate + Nicotinamide adenine dinucleotide + Phosphate <=> 3-Phospho-D-glyceroyl phosphate + H+ + Nicotinamide adenine dinucleotide - reduced | mitochondria | 1.2.1.12, 1.2.1.59 | CRv4_Au5.s12.g2782.t1 | -
PGKm: phosphoglycerate kinase, mitochondrial | 3-Phospho-D-glyceroyl phosphate + ADP <=> 3-Phospho-D-glycerate + ATP | mitochondria | 2.7.2.3 | - | -
PGMm: phosphoglycerate mutase, mitochondria | 3-Phospho-D-glycerate <=> D-Glycerate 2-phosphate | mitochondria | 5.4.2.1, 5.4.2.11, 5.4.2.12 | CRv4_Au5.s10.g840.t1 or CRv4_Au5.s12.g3446.t1 or CRv4_Au5.s12.g3612.t1 or CRv4_Au5.s3.g10489.t1 or CRv4_Au5.s3.g10792.t1 or CRv4_Au5.s6.g12839.t2 | -
ENOm: enolase, mitochondria | D-Glycerate 2-phosphate <=> H2O + Phosphoenolpyruvate | mitochondria | 4.2.1.11 | CRv4_Au5.s12.g3334.t1 | -
PYKm: pyruvate kinase, mitochondrial | ADP + H+ + Phosphoenolpyruvate => ATP + Pyruvate | mitochondria | 2.7.1.40 | CRv4_Au5.s12.g3734.t1 or CRv4_Au5.s2.g9759.t1 | -
PDHam1mi: pyruvate dehydrogenase (lipoamide), mitochondrial irreversible | H+ + Pyruvate + Thiamine diphosphate => 2-(alpha-Hydroxyethyl)thiamine diphosphate + CO2 | mitochondria | 1.2.4.1, 2.2.1.6, 4.1.1.1 | (CRv4_Au5.s1.g2234.t1 and CRv4_Au5.s7.g14191.t1) or (CRv4_Au5.s1.g2234.t1 and CRv4_Au5.s3.g10466.t1) or (CRv4_Au5.s23.g9893.t1 and CRv4_Au5.s29.g10106.t1) | -
PDHam2mi: Pyruvate dehydrogenase (lipoamide), mitochondrial irreversible | 2-(alpha-Hydroxyethyl)thiamine diphosphate + Lipoamide => S-Acetyldihydrolipoamide + Thiamine diphosphate | mitochondria | 1.2.4.1 | (CRv4_Au5.s1.g2234.t1 and CRv4_Au5.s7.g14191.t1) or (CRv4_Au5.s1.g2234.t1 and CRv4_Au5.s3.g10466.t1) or (CRv4_Au5.s23.g9893.t1 and CRv4_Au5.s29.g10106.t1) | -
PDHe2r: pyruvate dehydrogenase (dihydrolipoamide acetyltransferase) | S-Acetyldihydrolipoamide + Coenzyme A <=> Acetyl-CoA + Dihydrolipoamide | mitochondria | 2.3.1.12, 2.3.1.168 | CRv4_Au5.s6.g12446.t1 or CRv4_Au5.s29.g10094.t1 | -
PDHe3mr: dihydrolipoamide dehydrogenase (E3), mitochondrial | Dihydrolipoamide + Nicotinamide adenine dinucleotide <=> H+ + Lipoamide + Nicotinamide adenine dinucleotide - reduced | mitochondria | - | CRv4_Au5.s31.g11386.t1 | -
PDCm: Pyruvate decarboxylase | 2-(alpha-Hydroxyethyl)thiamine diphosphate => Acetaldehyde + Thiamine diphosphate | mitochondria | 4.1.1.1 | CRv4_Au5.s3.g10466.t1 | -
GLUKA: Glucokinase/hexokinase (glc-A) | ATP + alpha-D-glucose => ADP + alpha-D-glucose 6 phosphate + H+ | cytosol | 2.7.1.1, 2.7.1.2 | CRv4_Au5.s1.g1623.t1 or CRv4_Au5.s2.g9153.t1 | -
PGCM: phosphoglucomutase | D-Glucose 1-phosphate <=> alpha-D-glucose 6 phosphate | cytosol | 5.4.2.2, 5.4.2.5 | CRv4_Au5.s1.g1224.t1 or CRv4_Au5.s13.g5035.t2 | -
GLUKAh: Glucokinase/hexokinase, chloroplast (glc-A) | ATP + alpha-D-glucose => ADP + alpha-D-glucose 6 phosphate + H+ | chloroplast | 2.7.1.1, 2.7.1.2 | CRv4_Au5.s1.g1623.t1 or CRv4_Au5.s2.g9153.t1 | -
G6PIh: glucose-6-phosphate isomerase, chloroplast | alpha-D-glucose 6 phosphate <=> beta-D-glucose 6-phosphate | chloroplast | 5.1.3.15, 5.3.1.9 | CRv4_Au5.s3.g10657.t3 | -
PGIBh: glucose-6-phosphate isomerase, chloroplast (g6p-B) | beta-D-glucose 6-phosphate <=> beta-D-Fructose 6-phosphate | chloroplast | 5.3.1.9 | CRv4_Au5.s3.g10657.t3 | -
PFKh: phosphofructokinase | ATP + beta-D-Fructose 6-phosphate => ADP + beta-D-Fructose 1,6-bisphosphate + H+ | chloroplast | 2.7.1.11 | CRv4_Au5.s12.g4129.t1 or CRv4_Au5.s6.g12654.t1 | -
FBAh: fructose-bisphosphate aldolase | beta-D-Fructose 1,6-bisphosphate <=> Dihydroxyacetone phosphate + D-glyceraldehyde 3-phosphate | chloroplast | 4.1.2.13 | CRv4_Au5.s1.g1108.t1 or CRv4_Au5.s2.g8669.t1 | -
TPIh: triosephosphate isomerase | Dihydroxyacetone phosphate <=> D-glyceraldehyde 3-phosphate | chloroplast | 5.3.1.1 | CRv4_Au5.s1.g1557.t1 | -
GAPDHh: glyceraldehyde 3-phosphate dehydrogenase (NAD) | D-glyceraldehyde 3-phosphate + Nicotinamide adenine dinucleotide + Phosphate <=> 3-Phospho-D-glyceroyl phosphate + H+ + Nicotinamide adenine dinucleotide - reduced | chloroplast | 1.2.1.12, 1.2.1.59 | CRv4_Au5.s1.g1191.t1 and CRv4_Au5.s12.g2782.t1 | -
ACPh: Acylphosphatase, chloroplast | 3-Phospho-D-glyceroyl phosphate + H2O => 3-Phospho-D-glycerate + H+ + Phosphate | chloroplast | 3.6.1.7 | CRv4_Au5.s12.g3901.t1 | -
PGKh: phosphoglycerate kinase, chloroplast | 3-Phospho-D-glyceroyl phosphate + ADP <=> 3-Phospho-D-glycerate + ATP | chloroplast | 2.7.2.3 | CRv4_Au5.s22.g9800.t1 | -
PGIAh: glucose-6-phosphate isomerase, chloroplast (g6p-A) | alpha-D-glucose 6 phosphate <=> beta-D-Fructose 6-phosphate | chloroplast | 5.3.1.9 | CRv4_Au5.s3.g10657.t3 | -
PGMTh: phosphoglucomutase, chloroplast | D-Glucose 1-phosphate <=> alpha-D-glucose 6 phosphate | chloroplast | 5.4.2.2, 5.4.2.5 | CRv4_Au5.s13.g5035.t1 | -
GLUKBh: Glucokinase/hexokinase, chloroplast (glc-B) | ATP + beta-D-glucose => ADP + beta-D-glucose 6-phosphate + H+ | chloroplast | - | CRv4_Au5.s1.g1623.t1 or CRv4_Au5.s2.g9153.t1 | -
ACP: Acylphosphatase | 3-Phospho-D-glyceroyl phosphate + H2O => 3-Phospho-D-glycerate + H+ + Phosphate | cytosol | - | CRv4_Au5.s12.g3901.t1 | -
PGM: phosphoglycerate mutase | 3-Phospho-D-glycerate <=> D-Glycerate 2-phosphate | cytosol | 5.4.2.1, 5.4.2.11, 5.4.2.12 | CRv4_Au5.s10.g840.t1 or CRv4_Au5.s12.g3446.t1 or CRv4_Au5.s12.g3612.t1 or CRv4_Au5.s3.g10489.t1 or CRv4_Au5.s3.g10792.t1 or CRv4_Au5.s6.g12839.t2 | -
ENO: enolase | D-Glycerate 2-phosphate <=> H2O + Phosphoenolpyruvate | cytosol | 4.2.1.11 | CRv4_Au5.s12.g3334.t1 | -
PYK: pyruvate kinase | ADP + H+ + Phosphoenolpyruvate => ATP + Pyruvate | cytosol | 2.7.1.40 | CRv4_Au5.s12.g3734.t1 or CRv4_Au5.s2.g9759.t1 | -
PGK: phosphoglycerate kinase | 3-Phospho-D-glycerate + ATP <=> 3-Phospho-D-glyceroyl phosphate + ADP | cytosol | 2.7.2.3 | - | -
GAPDHi: glyceraldehyde-3-phosphate dehydrogenase (phosphorylating) | 3-Phospho-D-glyceroyl phosphate + H+ + Nicotinamide adenine dinucleotide - reduced => D-glyceraldehyde 3-phosphate + Nicotinamide adenine dinucleotide + Phosphate | cytosol | - | CRv4_Au5.s7.g14516.t1 | -
PDHam1hi: pyruvate dehydrogenase (acetyl-transferring) | H+ + Pyruvate + Thiamine diphosphate => 2-(alpha-Hydroxyethyl)thiamine diphosphate + CO2 | chloroplast | 1.2.4.1, 2.2.1.6, 4.1.1.1 | (CRv4_Au5.s2.g8797.t1 and CRv4_Au5.s3.g11028.t1) or (CRv4_Au5.s23.g9893.t1 and CRv4_Au5.s29.g10106.t1) | -
PDHam2hi: Pyruvate dehydrogenase (lipoamide), chloroplast irreversible | 2-(alpha-Hydroxyethyl)thiamine diphosphate + Lipoamide => S-Acetyldihydrolipoamide + Thiamine diphosphate | chloroplast | 1.2.4.1 | (CRv4_Au5.s2.g8797.t1 and CRv4_Au5.s3.g11028.t1) or (CRv4_Au5.s23.g9893.t1 and CRv4_Au5.s29.g10106.t1) | -
PDHe2hr: pyruvate dehydrogenase (dihydrolipoamide acetyltransferase), chloroplast | S-Acetyldihydrolipoamide + Coenzyme A <=> Acetyl-CoA + Dihydrolipoamide | chloroplast | 2.3.1.12, 2.3.1.168 | CRv4_Au5.s3.g10333.t1 | -
PDHe3hr: dihydrolipoamide dehydrogenase (E3), chloroplast | Dihydrolipoamide + Nicotinamide adenine dinucleotide <=> H+ + Lipoamide + Nicotinamide adenine dinucleotide - reduced | chloroplast | 1.8.1, 1.8.1.4 | CRv4_Au5.s1.g1301.t1 | -
PDCh: Pyruvate decarboxylase, chloroplast | 2-(alpha-Hydroxyethyl)thiamine diphosphate => Acetaldehyde + Thiamine diphosphate | chloroplast | 4.1.1.1 | - | -